OR14A16 (olfactory receptor, family 14, subfamily A, member 16)
Signalling relations curated in SPIKE. Organism: Homo sapiens.

Member of: Olfactory receptors-F14 (family)